Possible Homo sapiens genes, matched automatically to the figure's text: GNAO1, ADCY2, PRKAA2, EGR2, OLIG1, POU3F2, POU3F1

Caption: Schematic showing the preliminary mechanism of Gnao1 in SCs regulating SC differentiation and myelination. Gnao1 deficiency triggering spontaneous differentiation of SCs through the following two ways: (1) The absence of Gnao1 in SCs reduced the content of the Gαo, resulting in the depolymerization of Gαβγ heterotrimers, which increased the number of free Gβγ dimers, promoted the activation of downstream signaling pathways (such as PI3K/AKT), and facilitates the differentiation of SCs. (2) Gnao1 deletion in SCs led to increased synthesis of cAMP, the second messenger in the G protein-coupled receptor signaling pathway, which accelerated SCs differentiation
Paper: The Schwann cell-specific G-protein Gαo (Gnao1) is a cell-intrinsic controller contributing to the regulation of myelination in peripheral nerve system. Jinghui Xu, et al. Acta Neuropathol Commun. 2024;12(NA). PMC10854112, F10
Pathway figure: Schematic showing the preliminary mechanism of Gnao1 in SCs regulating SC differentiation and myelination
